EC 3.4.16.2: lysosomal Pro-Xaa carboxypeptidase (BRENDA) (part 2 of 2)
Reaction: Cleavage of a -Pro-/-Xaa bond to release a C-terminal amino acid

kcat:
- 0.3 s-1 for myoglobin (Michaelis-Menten kinetics in the bulk solution); Penicillium janthinellum [Furusawa 2008a, Furusawa 2008b]
- 1.1 s-1 for myoglobin (transient kinetics CPP on the QCM); Penicillium janthinellum [Furusawa 2008a, Furusawa 2008b]

kcat/KM:
- 210 mM-1 s-1 for YPRPIHPA (determined by an in vitro assay using human recombinant PRCP); Homo sapiens [Zhao 2010]

Specific activity:
- rapid radioassay; Homo sapiens [Skidgel 1981]
- 0.51 µmol/min/mg; Homo sapiens [Odya 1981]

Function:
- malfunction (Prcp-null (Prcp-/-) mice eat less and have even less fat than the mice with partial loss of the enzyme. Knockout mice are resistant to diet-induced obesity); Mus musculus [Palmiter 2009]
- malfunction (Prcp-null mice have elevated levels of alpha-melanocyte-stimulating hormone 1-13 in the hypothalamus and aree leaner and shorter than the wild-type controls on a regular chow diet. They are also resistant to high-fat diet-induced obesity); Mus musculus [Wallingford 2009]
- physiological function (PRCP expression promotes obesity, while inhibitors of the enzyme counteract obesity); Mus musculus [Palmiter 2009]
- physiological function (PRCP is an important component of melanocortin signaling and weight maintenance via control of active alpha-melanocyte-stimulating hormone1-13 levels); Mus musculus [Wallingford 2009]
- physiological function (at pH values below 6, formation of angiotensin (1-7) in ACE2 knockout mice is similar to that in wild-type mice. The prolyl carboxypeptidase-prolyl endopeptidase inhibitor Z-prolyl-prolinal reduces angiotensin (1-7) formation in ACE2 knockout mice. ACE2 metabolizes angiotensin II in the kidney at neutral and basic pH, while prolyl carboxypeptidase catalyzes the same reaction at acidic pH); Mus musculus [Grobe 2013]
- physiological function (enzyme participates in the hydrolysis of the insects major dietary proteins, gliadins); Tenebrio molitor [Goptar 2013]
- physiological function (prolyl carboxypeptidase and the related family member prolyl endopeptidase are essential for proliferation and survival of pancreatic cancer cells. Depletion/inhibition of prolyl carboxypeptidase and prolyl endopeptidase induces serine phosphorylation and degradation of insulin receptor substrate IRS-1, leading to inactivation of the cellular PI3K and AKT. Depletion/inhibition of prolyl carboxypeptidase /prolyl endopeptidase destabilized IRS-1 in the cells treated with rapamycin, blocking the feedback activation PI3K/AKT. Inhibition of prolyl carboxypeptidase /prolyl endopeptidase enhances rapamycin-induced cytotoxicity); Homo sapiens [Duan 2014]
- physiological function (upregulation of PRCP in lipopolysaccharide treated endothelium promotes inflammation); Homo sapiens [Ngo 2009]

Expression:
- down-regulated (expression of PRCP protein or kallikrein mRNA expression is significantly inhibited in the right kidneys and mesenteric arteries of hypertensive rats); Rattus norvegicus [Qin 2009]
- up-regulated (PRCP is critical to the maintenance of HUVEC cells, and its upregulation contributes to the risk of developing inflammation); Homo sapiens [Ngo 2009]
- up-regulated (expression of PRC is significantly increased in the right kidneys and mesenteric arteries of hypertensive rats after treatment with rutaecarpine or lorsartan); Rattus norvegicus [Qin 2009]

Localisation:
- cytoplasm; Homo sapiens [Ward 2007]
- cytoplasmic membrane (bound); Homo sapiens [Jackman 1995]
- extracellular (the 37-kDa active form of the protein is secreted into the extracellular matrix); Homo sapiens [Lyons 2008]
- lysosome; Homo sapiens, Sus scrofa [Tan 1993, Tan 2004, Wang 2006, Abeywickrema 2010]
- membrane; Homo sapiens [Shariat-Madar 2004a]

Source tissue:
- aorta (aortic aneurysm and normal aorta); Homo sapiens [Gacko 1998]
- blood; Homo sapiens [Odya 1981]
- blood (DNA is extracted from whole blood); Homo sapiens [Wang 2006]
- brain; Homo sapiens, Mus musculus [Lyons 2008, Palmiter 2009, Wallingford 2009, Jeong 2014]
- CAPAN-1 cell (pancreatic cancer cell line); Homo sapiens [Duan 2014]
- cerebral cortex (greatest level of signals are detected in the cerebral cortex with very strong labeling in the cingulate and piriform cortex. Other areas of the cortex show moderate signal intensity); Mus musculus [Jeong 2014]
- embryo (embryonic tissue); Homo sapiens [Lyons 2008]
- fibroblast; Homo sapiens [Odya 1981]
- fibroblast (foreskin fibroblast); Homo sapiens [Skidgel 1981]
- HEK-293T cell (used for transfection); Homo sapiens [Lyons 2008]
- hippocampus (within the limbic system, strong signal is detected in the hippocampus and in the amygdaloid complex); Mus musculus [Jeong 2014]
- HUVEC cell; Homo sapiens [Shariat-Madar 2004b, Ngo 2009]
- hypothalamus; Mus musculus [Palmiter 2009]
- hypothalamus (Prcp is expressed in the hypothalamus in neuronal populations that send efferents to areas where alpha-melanocyte-stimulating hormone1-13 is released from axon terminals); Mus musculus [Wallingford 2009]
- hypothalamus (within the hypothalamus, moderate to weak levels of both mRNA and X-gal staining are detected); Mus musculus [Jeong 2014]
- kidney; Homo sapiens, Sus scrofa, Mus musculus [Tan 1993, Odya 1981, Skidgel 1981, Odya 1978, Kakimoto 1973, Yang 1968, Tan 2004, Grobe 2013]
- kidney (expression of PRCP protein or kallikrein mRNA expression is significantly inhibited in the right kidneys and mesenteric arteries of hypertensive rats. Expression is significantly increased after treatment with rutaecarpine or lorsartan); Rattus norvegicus [Qin 2009]
- larva (anterior midgut of larvae); Tenebrio molitor [Goptar 2013]
- leukocyte (RNA is extracted from leukocytes); Homo sapiens [Wang 2006]
- lung; Homo sapiens [Odya 1981]
- lymphocyte; Homo sapiens [Odya 1981]
- macrophage; Homo sapiens [Odya 1981]
- macrophage (alveolar); Homo sapiens [Jackman 1995]
- mesenteric artery (expression of PRCP protein or kallikrein mRNA expression is significantly inhibited in the right kidneys and mesenteric arteries of hypertensive rats. Expression is significantly increased after treatment with rutaecarpine or lorsartan); Rattus norvegicus [Qin 2009]
- midbrain (enzyme mRNA detected in the zona incerta and the ventral tegmental area); Mus musculus [Jeong 2014]
- PANC-1 cell (pancreatic cancer cell line); Homo sapiens [Duan 2014]
- peripheral blood cell (prolylcarboxypeptidase transcript levels are compared); Homo sapiens [Wang 2006]
- PK-9 cell (pancreatic cancer cell line); Homo sapiens [Duan 2014]
- polymorphonuclear leukocyte; Homo sapiens [Odya 1981]
- prepuce (foreskin fibroblast); Homo sapiens [Skidgel 1981]
- pulmonary artery endothelial cell; Homo sapiens [Skidgel 1981]
- renal cortex; Sus scrofa [Kakimoto 1973]
- root (root of seedling); Oryza sativa [Mishra 2006]
- serum; Homo sapiens [Kehoe 2014]
- SH-SY5Y cell; Homo sapiens [Ward 2007]
- shoot (shoot of seedling); Oryza sativa [Mishra 2006]
- thalamus (strong expression); Mus musculus [Jeong 2014]
- umbilical artery endothelium; Homo sapiens [Skidgel 1981]
- umbilical vein endothelial cell line; Homo sapiens [Shariat-Madar 2004a, Shariat-Madar 2002, Perkins 2008]
- umbilical vein endothelial cell line (matrix); Homo sapiens [Moreira 2002]
- umbilical vein endothelium; Homo sapiens [Skidgel 1981]
- urine; Homo sapiens, Sus scrofa [Odya 1981, Yang 1968]

Post-translational modification:
- glycoprotein; Mus musculus [Wang 2007]
- glycoprotein (contains 12% carbohydrate per weight); Homo sapiens [Tan 1993]
- glycoprotein (prolylcarboxypeptidase has six potential N-glycosylation sites, suggesting that it undergoes post-translational modifications); Homo sapiens [Mallela 2009]

Variants:
- DELTA317-496 (an N-terminal truncated form, lacking 179 N-terminal residues of PRCP is constructed. The circular dichroism spectrum of the truncated mutant illustrates that it is structured with significant helical content as indicated by local minima at 220 and 208 nm. The main products of angiotensin III metabolized by the truncated mutant is angiotensin 2-7 plus phenylalanine as determined by LC-MS. Angiotensin I blockes the metabolism of angiotensin III by the truncated mutant. Km (mM) (Ala-Pro-4-nitroanilide) lower compared to wild-type); Homo sapiens [Mallela 2008]
- E112D (E112D polymorphism in the PRCP gene is associated with blood pressure response to benazepril in Chinese hypertensive patients); Homo sapiens [Zhang 2009]
- E112D (prolylcarboxypeptidase E112D (rs22988668) D allele along and jointly with chronic hypertension are associated with a significant increased risk of preeclampsia); Homo sapiens [Wang 2006]

Subunits:
- x * 22000-25000, PAGE after preincubation with SDS, urea or 2-mercaptoethanol; Sus scrofa [Kakimoto 1973]
- x * 45000 + x * 66500, SDS-PAGE in presence of 2-mercaptoethanol; Homo sapiens [Odya 1981, Odya 1978]
- x * 51043, calculation from nucleotide sequence; Homo sapiens [Tan 1993]
- x * 52000, calculated from cDNA; Homo sapiens [Mallela 2008]
- x * 58000, SDS-PAGE; Homo sapiens [Tan 1993]
- dimer (2 * 53554, mass spectrometry of mature protein); Tenebrio molitor [Goptar 2013]
- homodimer; Homo sapiens [Mallela 2009]
- tetramer (4 * 83000, SDS-PAGE); Stenotrophomonas maltophilia [Suga 1995]

Molecular weight:
- 105000 Da (gel filtration); Tenebrio molitor [Goptar 2013]
- 110000 Da (gel filtration); Homo sapiens [Tan 1993]
- 115000 Da (gel filtration); Homo sapiens [Odya 1981, Odya 1978]
- 210000 Da (non-denaturing PAGE); Sus scrofa [Kakimoto 1973]
- 330000 Da (gel filtration); Stenotrophomonas maltophilia [Suga 1995]
- 37000 Da (active form, determined by SDS-PAGE and Western blot analysis); Homo sapiens [Lyons 2008]
- 40000 Da (mutant DELTA317-496); Homo sapiens [Mallela 2008]
- 45000 Da (x * 45000 + x * 66500, SDS-PAGE in presence of 2-mercaptoethanol); Homo sapiens [Odya 1981, Odya 1978]
- 50000 Da (pro-CPA6, determined by SDS-PAGE and Western blot analysis); Homo sapiens [Lyons 2008]
- 51000 Da; Penicillium janthinellum [Furusawa 2008a, Furusawa 2008b]
- 51000 Da (predicted molecular mass of recombinant PRCP); Mus musculus [Wallingford 2009]
- 51043 Da (x * 51043, calculation from nucleotide sequence); Homo sapiens [Tan 1993]
- 52000 Da (predicted from cDNA); Homo sapiens [Mallela 2008]
- 53554 Da (2 * 53554, mass spectrometry of mature protein); Tenebrio molitor [Goptar 2013]
- 55800 Da; Homo sapiens [Mallela 2009]
- 58000 Da (x * 58000, SDS-PAGE); Homo sapiens [Tan 1993]
- 60000 Da; Mus musculus [Wang 2007]
- 66500 Da (x * 45000 + x * 66500, SDS-PAGE in presence of 2-mercaptoethanol); Homo sapiens [Odya 1981, Odya 1978]
- 83000 Da (4 * 83000, SDS-PAGE); Stenotrophomonas maltophilia [Suga 1995]

pH optimum:
- 3.7; Penicillium janthinellum [Furusawa 2008a]
- 3.7 (assay at); Penicillium janthinellum [Iwatsuki 2009]
- 3.7 (hydrolysis of myoglobin); Penicillium janthinellum [Furusawa 2008b]
- 4 (carboxypeptidase P (and in combiantion with carboxypeptidase Y) is used to determine the C-terminal amino acid sequence of recombinant Hirudin Variant 3, HV3); Penicillium janthinellum [Huang 2007]
- 4.5-5.5; Homo sapiens [Odya 1978]
- 4.5-5.5 (with N-benzyloxycarbonyl-Pro-Phe, angiotensin II or angiotensin III as substrate); Homo sapiens [Odya 1981]
- 5 (carboxypeptidase assay); Oryza sativa [Mishra 2006]
- 5.5 (assay at); Homo sapiens [Abeywickrema 2010]
- 5.8 (assay at); Homo sapiens [Mallela 2008]
- 7.1; Homo sapiens [Shariat-Madar 2004a, Shariat-Madar 2002, Shariat-Madar 2004b]
- 7.1 (assay at); Mus musculus [Wallingford 2009]
- 7.5 (carboxypeptidase assay); Homo sapiens [Lyons 2008]
- 8.5; Stenotrophomonas maltophilia [Suga 1995]

pH range:
- 2-6 (hydrolysis of myoglobin by CPP is carried out in acid conditons on the QCM); Penicillium janthinellum [Furusawa 2008a]
- 2.5-5 (hydrolysis of myoglobin in the bulk solution); Penicillium janthinellum [Furusawa 2008a]
- 4.5-7; Homo sapiens [Odya 1981]
- 4.5-7 (pH 4.5-5.0: optimal pH with N-benzyloxycarbonyl-Pro-Phe, angiotensin II or angiotensin III as substrate, pH 7: 9% of maximal activity with N-benzyloxycarbonyl-Pro-Phe, 20% of maximal activity with angiotensin II, 50% of maximal activity with angiotensin III); Homo sapiens [Odya 1978]
- 6.8-7.4 (more than 75% of maximal activity at pH 6.8 and pH 7.4); Homo sapiens [Shariat-Madar 2002]
- 7-9; Homo sapiens [Lyons 2008]

Temperature optimum:
- assay at room temperature; Homo sapiens [Abeywickrema 2010]
- 25 °C (assay at room temperature); Penicillium janthinellum [Huang 2007]
- 25 °C (hydrolysis of myoglobin); Penicillium janthinellum [Furusawa 2008b]
- 25 °C (kinetic studies on the quartz crystal microbalance and in the bulk solution); Penicillium janthinellum [Furusawa 2008a]
- 30 °C (carboxypeptidase assay); Oryza sativa [Mishra 2006]
- 37 °C (assay at); Homo sapiens, Penicillium janthinellum, Mus musculus [Mallela 2008, Iwatsuki 2009, Wallingford 2009]
- 37 °C (carboxypeptidase assay); Homo sapiens [Lyons 2008]
- 45 °C; Stenotrophomonas maltophilia [Suga 1995]

pI:
- 9.9 (predicted); Homo sapiens [Lyons 2008]

pH stability:
- 8-11 (37°C, 60 min, 20% loss of activity); Stenotrophomonas maltophilia [Suga 1995]

Thermal stability:
- 35 °C (pH 8.0, 60 min, 20% loss of activity); Stenotrophomonas maltophilia [Suga 1995]
- 37 °C (half-life: 240 min); Homo sapiens [Shariat-Madar 2002]
- 60 °C (10 min, stable); Sus scrofa [Kakimoto 1973]
- 60 °C (30 min, 20% loss of activity); Homo sapiens [Odya 1981]
- 70 °C (15 min, 90% loss of activity); Homo sapiens [Odya 1981]
- 95 °C (3 min, complete loss of activity); Homo sapiens [Shariat-Madar 2002]

Crystal structure:
- crystallization of glycosylated human PrCP from stably transformed CHO cells is described. Purified PrCP yields crystals belonging to space group R32, with unit-cell parameters a = b = 181.14, c = 240.13 A, that diffract to better than 2.8 A resolution; Homo sapiens [Abeywickrema 2010]

Cloning:
- a cDNA fragment encoding human pro-CPA6 is subcloned into the pcDNA3.1 vector; Homo sapiens [Lyons 2008]
- cDNA cloned in pMT/BIP/V5-HIS-C, transfected into Schneider insect cells; Homo sapiens [Shariat-Madar 2004a]
- cloned in pMT/BIP/V5-HIS-C, transfected into Scheider insect cells; Homo sapiens [Shariat-Madar 2004b]
- expressed in AT-20 cells; Homo sapiens [Lyons 2008]
- expressed in Schneider insect cells; Homo sapiens [Mallela 2008]
- overexpression in Chineses hamster ovary cells. CHO cells are transfected with full-length prolylcarboxypeptidase under the control of a cytomegalovirus promoter. CHO recombinant prolylcarboxypeptidase is expressed as a fusion protein with COOH-terminal enhanced green fluorescence protein. Overexpression in the external membrane; Homo sapiens [Shariat-Madar 2005]
- PrCP is cloned with an N-terminal FLAG tag and a C-terminal heptahistidine tag under the trypsin II signal sequence in pcDNA5/FRT and expressed in stably transfected CHO cells; Homo sapiens [Abeywickrema 2010]

Purification:
- purchased from TaKaRa Bio Inc. Japan, lot no. 1921, 2001, 2031; Penicillium janthinellum [Furusawa 2008a, Furusawa 2008b]
- recombinant; Homo sapiens [Shariat-Madar 2004b]
- soluble proteins are precipitated from the supernatant of homogenized plant material; Oryza sativa [Mishra 2006]
- using Ni-affinity chromatography; Homo sapiens [Abeywickrema 2010]

Application:
- analysis (enzymatic sequencing by MALDI-MS combined with carboxypeptidase cleavage); Penicillium janthinellum [Huang 2007]
- medicine (E112D could be a highly sensitive and specific early predictor of preeclampsia among woman with chronic hypertension); Homo sapiens [Wang 2006]
- medicine (E112D polymorphism in the PRCP gene may be a useful genetic marker to predict the antihypertensive effect of short-term benazepril treatment in hypertensive patients of Anhui Province, China); Homo sapiens [Zhang 2009]
- medicine (an inhibitor of activated TAFI might be used as a therapeutic agent in venous thrombotic diseases); Mus musculus [Wang 2007]
- medicine (analysis of prolyl carboxypeptidase activity in serum of 50 stroke patients at admission, and at 24 h, 72 h and 7 days after stroke onset. The decrease in prolyl carboxypeptidase levels in the first 24 h after stroke onset is associated with stroke severity and an unfavourable short-term stroke outcome. High National Institutes of Health Stroke scale scores and infarct volumes at admission are related with a more pronounced decrease of prolyl carboxypeptidase in the first 24 h after stroke); Homo sapiens [Kehoe 2014]
- medicine (prolyl carboxypeptidase and prolyl endopeptidase regulate insulin receptor substrate IRS-1 stability and PI3K/AKT activation in pancreatic cancer); Homo sapiens [Duan 2014]
- medicine (the results could provide new therapeutic opportunity for the treatment of infection); Homo sapiens [Perkins 2008]
- medicine (the validity of prolylcarboxypeptidase as a site specific therapeutic that could mitigate inflammatory injury is discussed); Homo sapiens [Mallela 2009]

Names used:
- carboxypeptidase; Oryza sativa [Mishra 2006]
- carboxypeptidase A6; Homo sapiens [Lyons 2008]
- Carboxypeptidase P; Penicillium janthinellum [Furusawa 2008a, Huang 2007, Furusawa 2008b, Iwatsuki 2009]
- Carboxypeptidase R; Mus musculus [Wang 2007]
- CPA6; Homo sapiens [Lyons 2008]
- CPP; Penicillium janthinellum [Furusawa 2008a, Huang 2007, Furusawa 2008b]
- endothelial cell prekallikrein activator; Homo sapiens [Shariat-Madar 2002]
- HUVEC PK activator; Homo sapiens [Shariat-Madar 2002]
- lysosomal Pro-X carboxypeptidase; Sus scrofa [Tan 2004]
- matrix PK activator; Homo sapiens [Moreira 2002]
- PKA; Homo sapiens [Shariat-Madar 2002]
- plasma carboxypeptidase; Mus musculus [Wang 2007]
- plasma procarboxypeptidase B; Mus musculus [Wang 2007]
- PRCP; Homo sapiens, Rattus norvegicus, Mus musculus [Shariat-Madar 2004a, Shariat-Madar 2002, Shariat-Madar 2005, Perkins 2008, Ward 2007, Mallela 2009, Mallela 2008, Abeywickrema 2010, Zhang 2009, Qin 2009, Palmiter 2009, Wallingford 2009, Ngo 2009, Zhao 2010]
- procarboxypeptidase U; Mus musculus [Wang 2007]
- prolyl-carboxypeptidase; Homo sapiens [Ward 2007]
- prolylcarboxypeptidase; Homo sapiens, Rattus norvegicus, Mus musculus [Shariat-Madar 2002, Wang 2006, Perkins 2008, Mallela 2009, Mallela 2008, Abeywickrema 2010, Zhang 2009, Qin 2009, Palmiter 2009, Wallingford 2009, Ngo 2009, Zhao 2010, Graham 2012a]
- serine protease prolylcarboxypeptidase; Homo sapiens [Shariat-Madar 2004a]
- TAFI; Mus musculus [Wang 2007]
- thrombin-activatable fibrinolysis inhibitor; Mus musculus [Wang 2007]

References:
[Tan 1993] Tan, F.; Morris, P.W.; Skidgel, R.A.; Erdös, E.G. Sequencing and cloning of human prolylcarboxypeptidase (angiotensinase C). Similarity to both serine carboxypeptidase and prolylendopeptidase families [published erratum appears in J Biol Chem 1993 Dec 5;268(34):26032 (1993), J. Biol. Chem., 268, 16631-16638.
[Odya 1981] Odya, C.E.; Erdös, E.G. Human prolylcarboxypeptidase (1981), Methods Enzymol., 80, 460-466.
[Skidgel 1981] Skidgel, R.A.; Wickstrom, E.; Kumamoto, K.; Erdös, E.G. Rapid radioassay for prolylcarboxypeptidase (angiotensinase C) (1981), Anal. Biochem., 118, 113-119.
[Odya 1978] Odya, C.E.; Marinkovic, D.V.; Hammon, K.J.; Stewart, T.A.; Erdös, E.G. Purification and properties of prolylcarboxypeptidase (angiotensinase C) from human kidney (1978), J. Biol. Chem., 253, 5927-5931.
[Kakimoto 1973] Kakimoto, T.; Oshima, G.; Yeh, H.S.J.; Erdös, E.G. Purification of lysosomal prolycarboxypeptidase angiotensinase C (1973), Biochim. Biophys. Acta, 302, 178-182.
[Yang 1968] Yang, H.Y.T.; Erdös, E.G.; Chiang, T.S. New enzymatic route for the inactivation of angiotensin (1968), Nature, 218, 1224-1226.
[Jackman 1995] Jackman, H.L.; Tan, F.; Schraufnagel, D.; Dragovic, T.; Dezsö, B.; Becker, R.P.; Erdös, E.G. Plasma membrane-bound and lysosomal peptidases in human alveolar macrophages (1995), Am. J. Respir. Cell Mol. Biol., 13, 196-204.
[Suga 1995] Suga, K.; Ito, K.; Tsuru, D.; Yoshimoto, T. Prolylcarboxypeptidase (angiotensinase C): purification and characterization of the enzyme from Xanthomanas maltophilia (1995), Biosci. Biotechnol. Biochem., 59, 298-301.
[Gacko 1998] Gacko, M.; Worowska, A.; Glowinski, S. Activity of lysosomal carboxypeptidase in aneurysmal aortic wall (1998), Bull. Pol. Acad. Sci. Biol. Sci., 46, 107-112.
[Shariat-Madar 2004a] Shariat-Madar, Z.; Mahdi, F.; Schmaier, A.H. Recombinant prolylcarboxypeptidase activates plasma prekallikrein (2004), Blood, 15, 4554-4561.
[Moreira 2002] Moreira, C.R.; Schmaier, A.H.; Mahdi, F.; da Motta, G.; Nader, H.B.; Shariat-Madar, Z. Identification of prolylcarboxypeptidase as the cell matrix-associated prekallikrein activator (2002), FEBS Lett., 523, 167-170.
[Shariat-Madar 2002] Shariat-Madar, Z.; Mahdi, F.; Schmaier, A.H. Identification and characterization of prolylcarboxypeptidase as an endothelial cell prekallikrein activator (2002), J. Biol. Chem., 277, 17962-17969.
[Shariat-Madar 2005] Shariat-Madar, Z.; Rahimy, E.; Mahdi, F.; Schmaier, A.H. Overexpression of prolylcarboxypeptidase enhances plasma prekallikrein activation on Chinese hamster ovary cells (2005), Am. J. Physiol., 289, H2697-H2703.
[Shariat-Madar 2004b] Shariat-Madar, Z.; Mahdi, F.; Schmaier, A.H. Recombinant prolylcarboxypeptidase activates plasma prekallikrein (2004), Blood, 103, 4554-4561.
[Tan 2004] Tan, F.; Erdoes, E.G. Lysosomal Pro-X carboxypeptidase (2004), Handbook of proteolytic enzymes (Barrett, A. J. , Rawlings, N. D. , Woessner, J. F. , eds. ) Academic Press, 2, 1936-1938.
[Mishra 2006] Mishra, S.; Dubey, R.S. Inhibition of ribonuclease and protease activities in arsenic exposed rice seedlings: role of proline as enzyme protectant (2006), J. Plant Physiol., 163, 927-936.
[Wang 2006] Wang, L.; Feng, Y.; Zhang, Y.; Zhou, H.; Jiang, S.; Niu, T.; Wei, L.J.; Xu, X.; Xu, X.; Wang, X. Prolylcarboxypeptidase gene, chronic hypertension, and risk of preeclampsia (2006), Am. J. Obstet. Gynecol., 195, 162-171.
[Furusawa 2008a] Furusawa, H.; Takano, H.; Okahata, Y. Transient kinetic studies of pH-dependent hydrolyses by exo-type carboxypeptidase P on a 27-MHz quartz crystal microbalance (2008), Anal. Chem., 80, 1005-1011.
[Perkins 2008] Perkins, R.; Ngo, M.D.; Mahdi, F.; Shariat-Madar, Z. Identification of lipopolysaccharide binding site on high molecular weight kininogen (2008), Biochem. Biophys. Res. Commun., 366, 938-943.
[Ward 2007] Ward, G.R.; Franklin, S.O.; Gerald, T.M.; Dempsey, K.T.; Clodfelter, D.E.; Krissinger, D.J.; Patel, K.M.; Vrana, K.E.; Howlett, A.C. Glucocorticoids plus opioids up-regulate genes that influence neuronal function (2007), Cell. Mol. Neurobiol., 27, 651-660.
[Mallela 2009] Mallela, J.; Yang, J.; Shariat-Madar, Z. Prolylcarboxypeptidase: A cardioprotective enzyme (2009), Int. J. Biochem. Cell Biol., 41, 477-481.
[Lyons 2008] Lyons, P.J.; Callaway, M.B.; Fricker, L.D. Characterization of carboxypeptidase a6, an extracellular matrix peptidase (2008), J. Biol. Chem., 283, 7054-7063.
[Huang 2007] Huang, X.D.; Tong, W.W.; Fan, X.L.; Li, Z.H. Application of HPLC-ESI-ITMS in the quality control of carboxyterminal sequence confirmation for the recombinant DNA product Hirudin Variant 3 (2007), J. Pharm. Biomed. Anal., 43, 533-539.
[Wang 2007] Wang, X.; Smith, P.L.; Hsu, M.Y.; Tamasi, J.A.; Bird, E.; Schumacher, W.A. Deficiency in thrombin-activatable fibrinolysis inhibitor (TAFI) protected mice from ferric chloride-induced vena cava thrombosis (2007), J. Thromb. Thrombolysis, 23, 41-49.
[Furusawa 2008b] Furusawa, H.; Takano, H.; Okahata, Y. Transient kinetic studies of protein hydrolyses by endo- and exo-proteases on a 27 MHz quartz-crystal microbalance (2008), Org. Biomol. Chem., 6, 727-731.
[Mallela 2008] Mallela, J.; Perkins, R.; Yang, J.; Pedigo, S.; Rimoldi, J.M.; Shariat-Madar, Z. The functional importance of the N-terminal region of human prolylcarboxypeptidase (2008), Biochem. Biophys. Res. Commun., 374, 635-640.
[Iwatsuki 2009] Iwatsuki, M.; Koizumi, Y.; Gouda, H.; Hirono, S.; Tomoda, H.; Omura, S. Lys17 in the lasso peptide lariatin A is responsible for anti-mycobacterial activity (2009), Bioorg. Med. Chem. Lett., 19, 2888-2890.
[Abeywickrema 2010] Abeywickrema, P.D.; Patel, S.B.; Byrne, N.J.; Diehl, R.E.; Hall, D.L.; Ford, R.E.; Rickert, K.W.; Reid, J.C.; Shipman, J.M.; Geissler, W.M.; Pryor, K.D.; SinhaRoy, R.; Soisson, S.M.; Lumb, K.J.; Sharma, S. Expression, purification and crystallization of human prolylcarboxypeptidase (2010), Acta Crystallogr. Sect. F, 66, 702-705.
[Zhang 2009] Zhang, Y.; Hong, X.M.; Xing, H.X.; Li, J.P.; Huo, Y.; Xu, X.P. E112D polymorphism in the prolylcarboxypeptidase gene is associated with blood pressure response to benazepril in Chinese hypertensive patients (2009), Chin. Med. Sci., 122, 2461-2465.
[Qin 2009] Qin, X.; Zeng, S.; Tian, H.; Deng, S.; Ren, J.; Zheng, Y.; Li, D.; Li, Y.; Liao, D.; Chen, S. Involvement of prolylcarboxypeptidase in the effect of rutaecarpine on the regression of mesenteric artery hypertrophy in renovascular hypertensive rats (2009), Clin. Exp. Pharmacol. Physiol., 36, 319-324.
[Palmiter 2009] Palmiter, R.D. Reduced levels of neurotransmitter-degrading enzyme PRCP promote obesity (2009), J. Clin. Invest., 119, 2130-2133.
[Wallingford 2009] Wallingford, N.; Perroud, B.; Gao, Q.; Coppola, A.; Gyengesi, E.; Liu, Z.W.; Gao, X.B.; Diament, A.; Haus, K.A.; Shariat-Madar, Z.; Mahdi, F.; Wardlaw, S.L.; Schmaier, A.H.; Warden, C.H.; Diano, S. Prolylcarboxypeptidase regulates food intake by inactivating alpha-MSH in rodents (2009), J. Clin. Invest., 119, 2291-2303.
[Ngo 2009] Ngo, M.L.; Mahdi, F.; Kolte, D.; Shariat-Madar, Z. Upregulation of prolylcarboxypeptidase (PRCP) in lipopolysaccharide (LPS) treated endothelium promotes inflammation (2009), J. Inflamm., 6, 1-9.
[Zhao 2010] Zhao, X.; Southwick, K.; Cardasis, H.L.; Du, Y.; Lassman, M.E.; Xie, D.; El-Sherbeini, M.; Geissler, W.M.; Pryor, K.D.; Verras, A.; Garcia-Calvo, M.; Shen, D.M.; Yates, N.A.; Pinto, S.; Hendrickon, R.C. Peptidomic profiling of human cerebrospinal fluid identifies YPRPIHPA as a novel substrate for prolylcarboxypeptidase (2010), Proteomics, 10, 2882-2886.
[Graham 2012a] Graham, T.H.; Liu, W.; Verras, A.; Sebhat, I.K.; Xiong, Y.; Bleasby, K.; Bhatt, U.R.; Chen, Q.; Garcia-Calvo, M.; Geissler, W.M.; Gorski, J.N.; He, H.; Lassman, M.E.; Lisnock, J.; Li, X.; Shen, Z.; Tong, X.; Tung, E.C.; Wiltsie, J.; Xiao, J.; Xie, D.; Xu, S.; Hale, J.J.; Pinto, S.; Shen, D.M. A new class of prolylcarboxypeptidase inhibitors, part 1: discovery and evaluation (2012), Bioorg. Med. Chem. Lett., 22, 2811-2817.
[Jeong 2014] Jeong, J.K.; Diano, S. Prolyl carboxypeptidase mRNA expression in the mouse brain (2014), Brain Res., 1542, 85-92.
[Goptar 2013] Goptar, I.A.; Shagin, D.A.; Shagina, I.A.; Mudrik, E.S.; Smirnova, Y.A.; Zhuzhikov, D.P.; Belozersky, M.A.; Dunaevsky, Y.E.; Oppert, B.; Filippova, I.Y.; Elpidina, E.N. A digestive prolyl carboxypeptidase in Tenebrio molitor larvae (2013), Insect Biochem. Mol. Biol., 43, 501-509.
[Duan 2014] Duan, L.; Ying, G.; Danzer, B.; Perez, R.E.; Shariat-Madar, Z.; Levenson, V.V.; Maki, C.G. The prolyl peptidases PRCP/PREP regulate IRS-1 stability critical for rapamycin-induced feedback activation of PI3K and AKT (2014), J. Biol. Chem., 289, 21694-21705.
[Kehoe 2014] Kehoe, K.; Brouns, R.; Verkerk, R.; Engelborghs, S.; De Deyn, P.; Hendriks, D.; De Meester, I. Prolyl carboxypeptidase activity decline correlates with severity and short-term outcome in acute ischemic stroke (2014), Neurochem. Res., 40, 81-88.
[Grobe 2013] Grobe, N.; Weir, N.M.; Leiva, O.; Ong, F.S.; Bernstein, K.E.; Schmaier, A.H.; Morris, M.; Elased, K.M. Identification of prolyl carboxypeptidase as an alternative enzyme for processing of renal angiotensin II using mass spectrometry (2013), Am. J. Physiol. Cell Physiol., 304, C945-C953 .